fatty acid α-oxidation II

Organism: Homo sapiens
Source: HumanCyc 17.1

Reaction steps:
1. a 3-methyl-branched 2,3,4-saturated fatty acid + coenzyme A + ATP => diphosphate + AMP + a 3-methyl-branched 2,3,4-saturated fatty acyl-CoA (EC 6.2.1.3; RXN66-469)
   enzyme: 3-methyl branched fatty acid-CoA ligase, encoded by ACSL1; evidence: computational, PMID 8978480. Note: The enzyme from rat liver was shown to utilize phytanate, a 3-methyl branched, long chain, saturated fatty acid as substrate [PMID 8978480]. There are several long-chain-fatty-acid--CoA ligases, each with its own fatty acid specificity and tissue distribution. HS07766 is a well-characterized enzyme highly expressed in many tissues that exhibits a relatively broad fatty acid specificity. ACS3 is a different isozyme that preferentially utilizes myristate, arachidonate, and eicosapentaenoate. Although differing in substrate specificity, subcellular localization, and tissue distribution, all isozymes of this family convert free long-chain fatty acids into fatty acyl-CoA esters, and thereby play a key role in lipid biosynthesis and fatty acid degradation. long-chain-fatty-acid--CoA ligase 1 (also known as palmitoyl-CoA ligase), encoded by the HS07766 gene, is highly expressed in liver, heart, skeletal muscle, kidney and erythroid cells, and to a lesser extent in brain, lung, placenta and pancreas. It was shown to use several substrates, including palmitate, oleate and arachidonate [PMID 10548543, 8584017]. See long-chain-fatty-acid-CoA ligase 1 for the rat enzyme.
   enzyme: 3-methyl-branched fatty acid-CoA ligase, encoded by SLC27A2; located in peroxisomal membrane; evidence: experimental, PMID 10198260. Note: The enzyme was shown to utilize the 3-methyl branched fatty acid phytanate as substrate [PMID 10198260]. This very long-chain acyl-CoA synthetase (VLCS) is a member of the VLCS/FATP protein family [PMID 10471116]. Analysis of the human recombinant enzyme revealed 82.4-82.6% amino acid sequence identity to the rat and mouse VLCS orthologs [PMID 10198260]. The murine ortholog was originally identified as a member of a highly homologous family of mammalian fatty acid transport proteins [PMID 9671728]. Northern blot analysis of multiple human tissues showed that the enzyme is expressed primarily in liver, with lower levels in kidney, placenta and pancreas. Expression was also demonstrated in brain, heart, skin fibroblasts and HepG2 cells using reverse transcription PCR. Its subcellular locations were found to be the endoplasmic reticulum and the peroxisomal membrane facing the matrix [PMID 10198260]. The recombinant human VLCS enzyme expressed in COS-1 cells was shown to activate very long chain, long chain, and branched chain fatty acids. In contrast, rat long-chain acyl-CoA synthetase (Acs1) did not activate very long chain fatty acids [PMID 10198260]. The enzyme was shown to utilize the 3-methyl branched chain fatty acid phytanate, the branched long chain fatty acid pristanate and the long chain fatty acid palmitate. It also utilized the very long chain fatty acid lignocerate [PMID 10198260]. Its use of (25R)-3α,7α,12α-trihydroxy-5β-cholestan-26-oate and (25R)-3α,7α-dihydroxy-5-β-cholestanate suggested a role in de novo bile acid biosynthesis [PMID 11980911].
2. 2-oxoglutarate + oxygen + a 3-methyl-branched 2,3,4-saturated fatty acyl-CoA => succinate + a 2-hydroxy-3-methyl-branched 2,3,4-saturated fatty acyl-CoA + CO2 (EC 1.14.11.-; RXN66-470)
   enzyme: 3-methyl-branched 2,3,4-saturated fatty acyl-CoA 2-hydroxylase, encoded by PHYH; cofactors: Fe2+; located in peroxisome; evidence: experimental, PMID 8954107, 10767344. Note: The primary function of phytanoyl-CoA hydroxylase encoded by PHYH is the degradation of branched-chain fatty acids. A deficiency of this enzyme causes Refsum's disease in which phytanate accumulates in various organs, with pathological consequences ([PMID 9326939, 9326940, 10051602, 10709665, 10767344, 14974078] and reviewed in [PMID 20026285]). The activity of this enzyme was demonstrated in human liver homogenates and it was shown to be present in human liver peroxisomes [PMID 8954107, 9565335]. Recombinant human enzyme has been expressed in Saccharomyces cerevisiae and its activity was demonstrated [PMID 10767344]. Recombinant human enzyme has also been expressed in E. coli, purified and characterized [PMID 11549466]. This 2-oxoglutarate and Fe2+-dependent enzyme couples the oxidation of phytanoyl-CoA to the conversion of 2-oxoglutarate to succinate and CO2. Molecular dioxygen donates one oxygen atom to the carboxy group of succinate and the other to the substrate. The enzyme has a broad substrate specificity and will accept both 3S- and 3R-phytanoyl-CoA as substrates, producing both 2R,3S-hydroxyphytanoyl-CoA and 2S,3R-hydroxyphytanoyl-CoA respectively. This suggests that the stereochemistry of the methyl group at C-3 determines the stereochemistry of the hydroxylated product at C-2. In vitro it also accepts other 3-methyl-branched acyl-CoAs, or straight-chain acyl-CoAs as substrate ([PMID 10191284, 11549466] and reviewed in [PMID 21683154]). The dioxygenase activity of this enzyme was also demonstrated in rat liver peroxisomes [PMID 7556205, 8856070]. Phytanoyl-CoA hydroxylase was purified from rat liver, cloned, and the recombinant enzyme was expressed in Saccharomyces cerevisiae and characterized. It was strongly homologous to the human enzyme, contained a peroxisome targeting signal type 2 (PTS2) sequence, and was subcellularly localized to peroxisomes. The PTS2 portion (a 30-residue peptide) is enzymatically cleaved off after import into peroxisomes, producing a mature enzyme of lower molecular weight [PMID 10588950]. The mature form of sterol carrier protein-2 (SCP2) stimulates phytanoyl-CoA 2-hydroxylase activity [PMID 12031666]. See phytanoyl-CoA dioxygenase, peroxisomal for the rat enzyme. A brain-specific protein PAHX-AP #1 was found to be associated with the enzyme [PMID 10686344]. The enzyme has also been reported to mediate the expression of human coagulation factor VIII [PMID 11574539]. The crystal structure of this enzyme has been determined at 2.5 Å resolution in complex with Fe2+ and 2-oxoglutarate. It crystallized as a monomer with one molecule per asymmetric unit [PMID 16186124].
3. a 2-hydroxy-3-methyl-branched 2,3,4-saturated fatty acyl-CoA => formyl-CoA + a 2-methyl branched 2,3,4-saturated fatty aldehyde (EC 4.1.-.-; RXN66-471)
   enzyme: 2-hydroxy-3-methyl-branched 2,3,4-saturated fatty acyl-CoA lyase, encoded by HACL1; cofactors: thiamin diphosphate, Mg2+; evidence: experimental, PMID 21708296. Note: This thiamine diphosphate-dependent enzyme (formerly known as 2-hydroxyphytanoyl-CoA lyase) has a role in the peroxisomal metabolism of both 3-methyl-branched and 2-hydroxy straight-chain fatty acids. It catalyzes the cleavage of a 2-hydroxyacyl-CoA to an aldehyde that is shortened by one carbon unit (an n-1 aldehyde) and formyl-CoA (reviewed in [PMID 17956236, 21683154]. Recombinant human enzyme has been expressed as a N-His6-tagged fusion protein in both CHO cells and Saccharomyces cerevisiae. It was shown to be a homotetramer with a subunit apparent molecular mass of 64 kDa as determined by SDS-PAGE [PMID 21708296]. Recombinant FLAG-tagged human enzyme was also expressed in CHO cells and its stereospecific production of (R)-enantiomers was demonstrated [PMID 22517924]. The rat liver peroxisomal enzyme has also been purified, cloned, expressed, and characterized. It was found to be a homotetramer with broad substrate specificity, requiring Mg2+ and thiamine diphosphate (thiamine pyrophosphate) as cofactors [PMID 10468558, 10588950, 15644336]. See 2-hydroxyacyl-CoA lyase 1 for the rat enzyme.
4. H2O + NAD+ + a 2-methyl branched 2,3,4-saturated fatty aldehyde => 2 H+ + a 2-methyl branched 2,3,4-saturated fatty acid + NADH (EC 1.2.1.3; RXN66-472)
   enzyme: 2-methyl branched fatty aldehyde dehydrogenase, encoded by ALDH3A2; located in peroxisomal membrane; evidence: experimental, PMID 9662422. Note: Mutations in gene HS01061 encoding fatty aldehyde dehydrogenase are responsible for Sjogren-Larsson syndrome, a rare autosomal recessive neurocutaneous disorder characterized by mental retardation, spasticity and ichthyosis [PMID 10577908, 8528251, 7485163, 7894487]. This fatty aldehyde dehydrogenase was suggested to be involved in the α-oxidation of 3-methyl-branched fatty acids [PMID 9662422]. Later work identified this enzyme as being involved the breakdown of phytol. Fibroblasts derived from Sjogren Larsson syndrome patients were found to be defcient in the conversion of phytol to phytenate, suggesting the involvement of this enzyme in the conversion of phytol to phytenate via phytenal [PMID 15110319]. The gene encoding this enzyme is expressed in a variety of tissues, although the expression level in liver and skeletal muscle was higher than in other tissues [PMID 9070922]. Human cell lines expressing splice variants of the mouse enzyme were studied imunochemically. Variant FALDH-V was detected only in peroxisomal membranes. The remaining variants, including the predominant form FALDH-N, were detected in the endoplasmic reticulum. Metabolomics analysis showed that the FALDH-V variant is the key enzyme in the degradation of phytol and phytanate. However both variants were suggested to protect peroxisomes against oxidative stress [PMID 17510064]. See pathways phytol degradation, fatty acid α-oxidation II and fatty acid α-oxidation III.
5. coenzyme A + a 2-methyl branched 2,3,4-saturated fatty acid + ATP => diphosphate + a 2-methyl branched 2,3,4-saturated fatty acyl-CoA + AMP (EC 6.2.1.3; RXN66-483)
   enzyme: 2-methyl branched fatty acid-CoA ligase, encoded by SLC27A2; located in peroxisomal membrane; evidence: experimental, PMID 10198260. Note: The enzyme was shown to utilize the 2-methyl branched fatty acid pristanate as substrate [PMID 10198260]. This very long-chain acyl-CoA synthetase (VLCS) is a member of the VLCS/FATP protein family [PMID 10471116]. Analysis of the human recombinant enzyme revealed 82.4-82.6% amino acid sequence identity to the rat and mouse VLCS orthologs [PMID 10198260]. The murine ortholog was originally identified as a member of a highly homologous family of mammalian fatty acid transport proteins [PMID 9671728]. Northern blot analysis of multiple human tissues showed that the enzyme is expressed primarily in liver, with lower levels in kidney, placenta and pancreas. Expression was also demonstrated in brain, heart, skin fibroblasts and HepG2 cells using reverse transcription PCR. Its subcellular locations were found to be the endoplasmic reticulum and the peroxisomal membrane facing the matrix [PMID 10198260]. The recombinant human VLCS enzyme expressed in COS-1 cells was shown to activate very long chain, long chain, and branched chain fatty acids. In contrast, rat long-chain acyl-CoA synthetase (Acs1) did not activate very long chain fatty acids [PMID 10198260]. The enzyme was shown to utilize the 3-methyl branched chain fatty acid phytanate, the branched long chain fatty acid pristanate and the long chain fatty acid palmitate. It also utilized the very long chain fatty acid lignocerate [PMID 10198260]. Its use of (25R)-3α,7α,12α-trihydroxy-5β-cholestan-26-oate and (25R)-3α,7α-dihydroxy-5-β-cholestanate suggested a role in de novo bile acid biosynthesis [PMID 11980911].
6. H2O + formyl-CoA => H+ + coenzyme A + formate (EC 3.1.2.10; FORMYL-COA-HYDROLASE-RXN)
   no enzyme is linked to this step in the database
   follows step 3

Genes (7): ACSL1, SLC27A2, PHYH, HACL1, ALDH3A2, ACSBG1, ACSBG2

Identifier: PWY66-387
Pathway class: Fatty Acid Degradation
Evidence: experimental
References: PMID 21683154

Summary:
General Background The major pathway for fatty acid degradation in organisms ranging from bacteria to humans is fatty acid β-oxidation. However, pathways for fatty acid α-oxidation and ω-oxidation have also been characterized in plants and animals (see MetaCyc pathways under Fatty Acid Degradation). A mammalian peroxisomal fatty acid α-oxidation pathway for β-methyl branched (3-methyl branched) long chain fatty acids is shown here. Because the presence of a methyl group at C-3 prevents the third step of β-oxidation, it is first removed by α-oxidation, allowing the fatty acid to enter β-oxidation (reviewed in [PMID 21683154] and in [PMID 17956236]). The most well studied substrate for this pathway is phytanate (phytanic acid), a branched chain, saturated fatty acid comprising a C16 backbone and four methyl groups, one of which is at the C-3 position. In humans it is not synthesized, but is obtained in the diet. phytanate is produced from phytol, a breakdown product of chlorophyll. phytanate is synthesized by rumen bacteria in ruminants, and is also found in marine animals. In humans phytanate derived from the diet is converted to phytanoyl-CoA. Humans can also metabolize phytol to phytanoyl-CoA (reviewed in [PMID 16799769] and [PMID 21683154]) (see pathway phytol degradation). Other 3-methyl branched physiological substrates for peroxisomal α-oxidation have been postulated, but remain incompletely characterized. However several synthetic phytanate analogs have been shown to be utilized ([PMID 7692128] and reviewed in [PMID 20558530]). A deficiency of peroxisomes, or key peroxisomal metabolic pathways can give rise to several disorders including Refsum's disease. This disease can be caused by mutations in gene HS03003. Such mutations result in elevated phytanate levels that have pathological consequences (reviewed in [PMID 16799769, 20558530]). An ortholog of 2-hydroxyphytanoyl-CoA lyase encoded by gene HS05516 was identified in Caenorhabditis elegans suggesting that this peroxisomal α-oxidation pathway may also be present in invertebrates [PMID 10468558]. In addition to the α-oxidation of β-methyl branched fatty acids, 2-hydroxylated straight chain (unbranched) fatty acids may also undergo peroxisomal α-oxidation (see pathway fatty acid α-oxidation III). These even numbered, long chain or very long chain fatty acids are oxidized to odd-chain-length fatty acids. Such 2-hydroxy fatty acids are found in a subset of mammalian sphingolipids where they are present as the N-acyl chain of ceramide (reviewed in [PMID 20026285]). A fatty acid 2-hydroxylase encoded by gene HS02454 was recently identified as a catalyzing this C-2 hydroxylation ([PMID 15337768, 15863841, 15644336, 21708296, 22517924] and reviewed in [PMID 17956236]). About This Pathway In the first step of this fatty acid α-oxidation pathway, a β-methyl branched long chain fatty acid (e.g. phytanate) that is present in plasma is taken up by the liver. It is activated to its coenzyme A (CoA) derivative in mitochondria, endoplasmic reticulum or peroxisomes. The exact acyl CoA synthetase(s) involved remain unclear, but the products of genes HS07766 and HS06695 (ACSVL1) can activate phytanate, as shown for the rat [PMID 8978480] and human [PMID 10198260] enzymes, respectively. In the second step the fatty acyl-CoA derivative (e.g. phytanoyl-CoA) is hydroxylated in the peroxisome by the product of HS03003 to produce a 2-hydroxy-fatty-acyl-CoA (e.g. 2-hydroxyphytanoyl-CoA) (reviewed in [PMID 21683154]). The lyase encoded by gene HS05516 then cleaves the 2-hydroxy-fatty-acyl-CoA to produce a fatty aldehyde (e.g. pristanal) that has been shortened by one carbon unit (an n-1 aldehyde), and formyl-CoA [PMID 9276483]. An aldehyde dehydrogenase reaction oxidizes the aldehyde to the corresponding fatty acid (e.g. pristanate). It has been shown that peroxisomes contain pristanal dehydrogenase activity, as do mitochondria and microsomes [PMID 11341778]. No gene(s) has yet been identified that encodes this aldehyde dehydrogenase, although ALDH3A2 (FALDH) has been suggested [PMID 9662422, 17510064] and reviewed in [PMID 21683154]. Following production of the shortened fatty acid by α-oxidation, it is again activated to its CoA ester. It remains to be established which isoform(s) of ASCL or ACSVL catalyzes this reaction, although ACSVL1 can activate pristanate [PMID 10198260]. The formyl-CoA is hydrolyzed to formate which is exported from the peroxisome to the cytosol and used in folate metabolism (see pathway )folate transformations I). No hydrolase has been identified for this reaction, which may occur nonenzymatically ([PMID 9276483] and reviewed in [PMID 21683154, 20558530]). The shortened fatty acyl-CoA derivative (e.g. pristanoyl-CoA) produced in peroxisomes, or a fatty acyl-CoA that was taken up into peroxisomes from the cytosol, can then undergo limited peroxisomal β-oxidation (three cycles in the case of pristanoyl-CoA) [PMID 9469587]. Three types of fatty acids are known to undergo limited peroxisomal β-oxidation: a very-long-chain fatty acid; a 2-methyl branched 2,3,4-saturated fatty acid (eg. pristanate); and the bile acid synthesis intermediates (25R)-3α,7α-dihydroxy-5-β-cholestanate and (25R)-3α,7α,12α-trihydroxy-5β-cholestan-26-oate (reviewed in [PMID 20558530]). The products of peroxisomal β-oxidation are then shuttled into mitochondria and undergo further rounds of β-oxidation by either carnitine-dependent or carnitine-independent routes. These routes are tissue-dependent (reviewed in [PMID 21683154]) (see pathway fatty acid β-oxidation I). The enzymes of this pathway accept both R and S isomers of the substrates. However, if an acyl-CoA substrate contains a 2R-methyl branch, it must be converted to the 2S configuration by α-methylacyl-CoA racemase (EC 5.1.99.4) encoded by gene AMACR before it can undergo peroxisomal β-oxidation. This enzyme has been proposed to convert racemic pristanate to its S isomer before it enters peroxisomal β-oxidation ([PMID 10191284] and in [PMID 16186124]). The various mechanisms of peroxisomal import and export of metabolites involved in this pathway are also under investigation and include the porin encoded by PXMP2, as well as carrier proteins such as that encoded by SLC25A17 (reviewed in [PMID 21683154]). As noted above, long chain, or very long chain fatty acids hydroxylated at the C-2 position can also enter α-oxidation [PMID 15337768]. After CoA esterification and cleavage by the HS05516 encoded lyase, the resulting aldehyde joins the common pathway [PMID 15644336, 22517924].
